Teaching cancer imaging in the era of precision medicine: Looking at the big picture
Teaching cancer imaging in the era of precision medicine: Looking at the big picture. Christopher N Chin, et al. Eur J Radiol Open. 2022;9:100414. PMC8927915, F1

RAS pathway (A) and cancer genome landscape overview (B). (A) The RAS pathway is activated by EGF and EGF antibody binding to its receptor, EGFR. This binding leads to a signaling cascade which includes PI3K-RAS-mTORC and RAS-RAF-MEK ultimately leading to cell growth, proliferation, and migration. EGFR tyrosine kinase inhibitors (TKI) (gray burst), such as erlotinib, used for treatment of non-small cell lung cancer, and EGF antibodies, such as cetuximab (red burst), used for treatment of colorectal cancer, block the signaling cascade, ultimately halting cancer cell proliferation. (B) Cancer genome landscape overview. Multiple passenger mutations (blue array) and driver mutations (yellow rectangles) form the base of the triangle and will ultimately lead to cancer proliferation (short blue arrow) through multiple molecular pathways, including RAS pathway (red circle).(For interpretation of the references to colour in this figure legend, the reader is referred to the web version of this article.)

Automatic matches of the figure's words to Homo sapiens gene names (unchecked): EGF, EGFR, APC
Automatic matches of the figure's words to Mus musculus gene names (unchecked): ras, Egf, Egfr, Mt2, Apc
